Deprenyl
KEGG compound C22821
Also called: N,alpha-Dimethyl-N-2-propynylphenethylamine

Properties
Formula: C13H17N
Exact mass: 187.1361
Mol weight: 187.28

Classification
Narcotics and psychotropics in Japan [br08308.html] > Stimulants by Control Act Article 2 Appended Table and Cabinet Order

Cross-references
CAS: 2323-36-6
PubChem: 497620176
